A KEGG ortholog group

## Pathways
- Signaling pathways regulating pluripotency of stem cells (map04550)
- Maturity onset diabetes of the young (map04950)

## Functional classification
- KEGG Orthology (KO) > Brite Hierarchies > Protein families: genetic information processing > Transcription factors
- Transcription factors > Eukaryotic type > Helix-turn-helix > Homeo domain CUT

This ortholog is one cut domain, family member 1 (hepatocyte nuclear factor 6).
KEGG ortholog K08026
Symbol: ONECUT1, HNF6

## Genes in model organisms
- Homo sapiens (human): ONECUT1
- Mus musculus (house mouse): Onecut1
- Drosophila melanogaster (fruit fly): onecut
- Rattus norvegicus (rat): Onecut1
- Danio rerio (zebrafish): onecutl, onecut1

## References
- Lemaigre FP et al. Hepatocyte nuclear factor 6, a transcription factor that contains a novel type of homeodomain and a single cut domain. Proc Natl Acad Sci U S A 93:9460-4 (1996) PMID:8790352
